15-Hydroxy-11 alpha,9 alpha-(epoxymethano)prosta-5,13-dienoic Acid
Ovis aries, Comparative Toxicogenomics Database, MeSH D019796

Effects on cell and tissue processes:
- 15-Hydroxy-11 alpha,9 alpha-(epoxymethano)prosta-5,13-dienoic Acid results in increased vasoconstriction, in Blood Vessels (PMID 9124456)
